Possible Homo sapiens genes, matched automatically to the figure's text: NRF1, TP53, ELAVL1, UBC, GRB2, YWHAZ, SUMO2, FN1, ITGA4, JUN

Caption: The mechanism map of cerebral ischemia in JU. The circles represent the genes and the rectangles represent the enrichment pathways. The red genes are the identified driver genes, the purple genes play mediating roles, and the driver genes drive the purple genes to complete the therapeutic effect. JU, combination of jasminoidin and ursodeoxycholic acid
Paper: Modular-Based Synergetic Mechanisms of Jasminoidin and Ursodeoxycholic Acid in Cerebral Ischemia Therapy. Jingai Wang, et al. Biomedicines. 2025 Apr;13(4). PMC12025273, F6
Pathway figure: Mechanism map of cerebral ischemia in JU
